Seed development (part 2 of 2)
Organism: Oryza sativa. WikiPathways WP2199.
Classified as: signaling pathway; obsolete plant cell

- DPK4: Ser/thr/tyr kinase
- Luc7-like 2: Sarcoplasmic reticulum
- Jasmonate-induced protein: Histone H3 (Lys9) methyltransferase
- SBEIIa: expression diminished during grain filling at high temperatures
- Ankyrin-like protein: Iron transporter
- RCAA1: RuBisCO activase large isoform
- SSIVa: Also called ALK
- LOC_Os03g03860: Unknown-UniProt ID
- SSA2 (Os03g0766100): 10 kDa prolamin precursor
- GLN1-1: Glutamine synthetase cytosolic isozyme 1-1, also called RGS28 and GS1;1
- MPK5: UniProt:MPK3, BIMK1, MAP3, MAPK2, MPK5
- HDS1 (ISPG): 4-hydroxy-3-methylbut-2-en-1-yl diphosphate synthase 1
- SCR-like: Scarecrow transcriptional regulator-like protein
- CYP450: AP2 transcription factor
- TRAB1: Interaction with Wsi18 and Lea3 by orthology to H vulgare bZIP transcription factor TRAB1, ABA RESPONSIVE ELEMENT 1=ABA1
- YSL15: YELLOW STRIPE LIKE 15
- INV3 (NIN3): Neutral/alkaline invertase 3 Assigned as NA-INV1 by Nemeth D and Hanumappa M (10/21/2010)
- Delta-COP (Os01g0833700): Delta coatamer
- SSII-2: Also called ALK
- Rab21: ABA related water stress + cold stress
- FDH (Os02g0815500): Alcohol dehydrogenase class 3; Also called FALDH, GSH-FDH (Glutathione-dependent formaldehyde dehydrogenase)
- LOC_Os05g50190: Protein Kinase-UniProt ID
- CPL1: Seed Shattering
- FBO10 (Os11g0547000): Adagio-like protein 3 Cytochrome P450
- OsCCP: Assigned as OsCCP by Nemeth D and Hanumappa M (10/21/2010) carboxyvinyl-carboxyphosphonate phosphorylmutase
- JA cmtr: Putative S-adenosyl-L-methionine Subtilisin N-terminal Region
- PROLM28 (Os12g0269200): Prolamin precursor, protein also called PPROL 17
- Pumilio: Leucine rich repeat
- GluB-1A (GluB1-A): UniProt ID: P14323
- MLA10: Ankyrin repeat
- RPK-TMK1 precursor: receptor protein kinase TMK1 precursor
- LOC_Os12g37570: Protein Kinase-UniProt ID
- EBP89: Also called EREBP1
- CycB1;1 (CYCB1-1): Seed Shattering
- SPP1: sucrose-phosphatase 1
- bhlh113: basic/helix-loop-helix 113
- APL1 (AGPL3): ADP-glucose Pyrophosphorylase large subunit 1
- CTR1-like: Multitransmembrane protein
- RUBQ1: Also called Polyubiquitin 6 Also given LOC_Os05g42424 which is not complete
- SSIIc (SSII-1): Also called ALK
- PSII-OEP33: No symbol in gramene so OEP33 was assigned. 33kDa oxygen evolving protein of photosystem II
- LOC_Os04g53350: Cooper 31122 ID
- RAG-1: RISBZ1 + RPBF activated the RAG-1 promoter greater than RPBF alone, though RISBZ1 did not independently affect promoter activity
- CR4: homology with Crinkly4
- SSA1 (Os05g0499100): 26 kDa alpha globulin
Literature for components:
- HOX 22 (HOX22): PMID 12684538
- Dynamin: PMID 12684538
- IAA amidohydrolase (ILL3): PMID 18308732
- HSP40: PMID 12684538, 15806324
- bHLH60: PMID 12684538
- MADS 18 (MADS18): PMID 12684538
- PPDKB (PPDK1): PMID 19473328
- 2-d-3-D phosphooctonate aldolase: PMID 12684538
- GB2 (Os03g0793700): PMID 12684538, 16152656, 20889913
- BTB/POZ: PMID 19429605
- LOC_Os06g39906: PMID 12684538
- NB-ARC domain protein: PMID 19429605
- ZF-like: PMID 12684538
- grpA3: PMID 12684538
- EXPB4: PMID 20889913
- Bam 4: PMID 19321714
- Pyrrolidone-Carboxylpeptidase: PMID 12684538
- SPS-O spp (SPS4): PMID 17384160
- IAA4: PMID 19266169
- Cyp2: PMID 12684538
- Bam 7 (BAMY2): PMID 17384160, 19321714
- Thioredoxin-like: PMID 12684538
- Shaggy kinase: PMID 12684538
- Pto kinase Interactor 1: PMID 12684538
- LOC_Os09g38090: PMID 12684538
- PCNA (Os02g0805200): PMID 12684538, 15806324, 12783325
- GDSL-like Lipase: PMID 19429605
- PP2A-3 (PP2A3): PMID 12684538
- TRNA endonuclease: PMID 19429605
- SSIVb: PMID 19593540, 15232694
- UDP-glucosyl transferase: PMID 19429605
- WRKY 51: PMID 16623886
- RSR1: PMID 20713616
- RAD6: PMID 12684538, 14733924
- HAD-like: PMID 12684538
- Myosin like: PMID 12684538
- SAM cmtr: PMID 19429605
- Kinesin: PMID 19429605
- SSIIIb: PMID 19593540, 15232694
- EF-1-d2 (Os03g0406200): PMID 12684538
- Keto acyl CoA thiolase: PMID 12684538
- OsFBX237: PMID 19429605
- ZIP-1a: PMID 8940135, 9596641
- eif(iso)4g (Os04g0499300): PMID 12684538
- Fructose-6-phosphate 1-phosphotransferase: PMID 12684538
- GluA-3 (GLUA3): PMID 16798940, 19473328, 20889913
- RAV1-like (Os01g0693400): PMID 12684538
- LEA 14-A: PMID 20889913
- GABA permease: PMID 19429605
- OsIAA13: PMID 12684538
- OSE2 (BZIP12): PMID 12684538
- MAPK2 (MPK3): PMID 12684538
- IDI2: PMID 17559517
- AP37: PMID 16436304, 19429605
- SNAC1 (NAC002): PMID 20632034
- IDS1/ MT4A: PMID 18308732
- GBSSII: PMID 15232694, 19593540
- Ser/thr PK: PMID 12684538
- LOC_Os03g50390: PMID 12684538
- PRP1: PMID 12684538
- INV2: PMID 17384160
- Phosphoglucomutase (Os05g0555600): PMID 19429605
- EPSPS1: PMID 12684538
- APL4/ AGPL4: PMID 17406793, 19593540
- CycD2-2: PMID 19933315
- Amy3A (AMY1.2): PMID 17384160
- TPR-PK: PMID 12684538
- SPS-Zm: PMID 17384160
- FERTILLIN: PMID 12684538
- Disease resistance-like: PMID 12684538
- bip129: PMID 12684538
- KOB1: PMID 20889913
- GP-alpha-1 (GPA1): PMID 16152656
- DAHPS1: PMID 20889913
- NAAT1: PMID 17559517
- NAC5 (NAC071): PMID 20632034
- SSIIIa/ Flo5: PMID 19593540, 17297616, 15232694, 17579813
- Amy4A: PMID 17384160
- NAC2: PMID 12684538
- U2 snRNP (U2AF65A): PMID 12684538
- SPS-So (SPS3): PMID 17384160
- Pr1b: PMID 12684538
- GluA-2 (GLUA2): PMID 16798940, 19473328, 20889913
- MTN: PMID 17559517
- RPS20: PMID 12684538
- Phosphotyrosine: PMID 12684538
- ZOS1-15: PMID 20460361
- MADS7/45: PMID 12684538, 17640358
- ARD2: PMID 17559517
- GAMYB: PMID 16623886, 15047897
- ALDH7: PMID 19052152
- DOF ZF (DOF4): PMID 12684538
- WRKY 71: PMID 16623886, 15047897
- Complex 1L: PMID 20889913
- PP2A-B: PMID 12684538
- GF14A: PMID 12684538, 9596641
- PROLM26: PMID 12684538
- MT2b (MT2C): PMID 15220467
- IAA1: PMID 19490115, 19266169
- LOC_Os01g14110: PMID 20889913
- TAP46: PMID 12684538
- PIT: PMID 20478538
- Permease: PMID 12684538
- SSII-3: PMID 19593540, 15232694, 17579813, 20829346
- SuSy6 (SUS5): PMID 17384160
- NAC 10: PMID 20335401
- Sub9: PMID 19429605
- DUF630 (REL2): PMID 12684538
- CACTA, En/Spm: PMID 18308732
- CDKA-2: PMID 19933315
- PHT4;3: PMID 12684538
- Oryzain alpha Protease (Os04g0650000): PMID 12684538
- msrB-1 (MSRB5): PMID 12684538
- GTP cyclohydrolase: PMID 12684538
- Ubiquitin proteinase: PMID 12684538
- PP2A1: PMID 12684538
- LOC_Os01g62740: PMID 19429605
- Bam 5 (BAMY1): PMID 17384160, 19321714
- AP2 domain: PMID 19737364
- SET domain protein: PMID 19429605
- UOS1: PMID 12684538
- SPK (CPK23): PMID 10417713, 15356337, 11910009
- MADS 3 (MADS3): PMID 12684538
- USP1: PMID 12684538
- LOC_Os03g56940: PMID 12684538
- GPT2-B: PMID 17384160
- BT1-1: PMID 17384160
- SPS-Hv (SPS2): PMID 17384160
- LPLA: PMID 17376611
- NAS2: PMID 17559517
- GW2: PMID 15976269, 19015668
- GDSL-like Lipase: PMID 12684538
- ARF1 (ARF23): PMID 19490115, 19266169
- UGP: PMID 17384160
- DEP (Os11g0484000): PMID 17559517
- flavanone 3-hydroxylase (2ODD19): PMID 19429605
- BBTI4: PMID 20889913
- HMG1: PMID 12684538
- PPROL 14 E (PROLM7): PMID 16798940, 19473328
- CIN1: PMID 20416079, 18713381, 15759120
- ADP ribosylation GTPase: PMID 12684538
- MADS 6 (MADS6): PMID 12684538
- GLUB4: PMID 12684538, 20889913
- SuSy4 (SUS4): PMID 17384160
- GF14-e (GF14E): PMID 12684538
- CDKA-1: PMID 19933315
- IDEF2: PMID 17559517, 19737364, 18308732
- SUS1: PMID 17384160
- LOC_Os01g12080: PMID 12684538
- Amy3E (AMY1.4): PMID 17384160
- prx61: PMID 18308732
- MADS13: PMID 12684538
- SWEET3a: PMID 19429605
- BEIII: PMID 20305271, 19593540
- Pectinesterase: PMID 12684538
- VIP1-like: PMID 12684538
- AREB: PMID 12684538
- PPDKA (PPDK2): PMID 17384160
- PUL: PMID 15232694, 16275672, 20713616, 12684538
- CCT/B-box zinc finger: PMID 12684538
- CIN3: PMID 18713381, 15759120
- TUBB3: PMID 20889913
- ACO1: PMID 16786297, 10805599
- SAP11: PMID 12684538
- MADS47: PMID 12684538
- KRP3: PMID 19933315
- DMAS1: PMID 17559517
- CIN5: PMID 15759120
- LOC_Os03g07360: PMID 12684538
- RIC1: PMID 12684538
- RBCL: PMID 12684538
- CIN2: PMID 19506305, 18820698, 20416079, 18713381, 15759120
- DEK1: PMID 19473328
- RA: PMID 16896230
- HSP90 (HSP81-3): PMID 18723578, 18156216
- GF14F: PMID 12684538
- THF1: PMID 12684538
- OsAK: PMID 12684538
- BADH2: PMID 15891897, 18599581, 18840300
- GPT1: PMID 17384160
- BEI (SBE1): PMID 19593540, 20305271
- PHD zf: PMID 12684538
- Male sterility protein: PMID 12684538
- EF-1-g3 (Os06g0571400): PMID 12684538
- LOC_Os08g04580: PMID 19429605
- AOPBP-L: PMID 12684538
- CRL1: PMID 19266169
- bZIP: PMID 12684538
- CKX2/ Gn1a: PMID 15976269, 19015668
- EIL1 (EIL1B): PMID 16786297
- PHD Zn-finger: PMID 19429605
- AHOX: PMID 12684538
- Smt1-1: PMID 12684538
- SBEIIb: PMID 19593540, 17579813, 20305271, 20713616
- Acyl carrier: PMID 12684538
- Fibrillin (PAP2): PMID 12684538
- OsLKR: PMID 21037241
- NAC075: PMID 12684538
- VDAC5: PMID 12684538
- LTPL109: PMID 19429605
- NAS1: PMID 17559517
- SCP40: PMID 12684538
- BTB-TAZ: PMID 12684538
- HRGP: PMID 12684538
- YSL2: PMID 18308732
- RALF24: PMID 18308732
- DUF584: PMID 19429605
- SuSy5 (SUS6): PMID 17384160
- IDEF1: PMID 17559517, 19737364, 18308732
- PSRR-L (PHR2): PMID 12684538
- FBL60: PMID 19429605
- CYP450: PMID 19429605
- Integrase: PMID 19429605
- MADS1: PMID 12684538
- Hydrolase: PMID 19429605
- Phragmoplast kinase (KIN12A): PMID 12684538
- WRKY 55: PMID 19266169
- Bam 2: PMID 19321714
- CycA1-1: PMID 10987556, 19933315
- Retrotransposon: PMID 19429605
- beta-fructofuranosidase (NIN1): PMID 17384160
- FBK21: PMID 12684538
- MADS56: PMID 12684538
- HSP70: PMID 12684538, 18723578, 18156216
- PP2A2: PMID 12684538
- SUT3: PMID 17384160
- SSIVb: PMID 19593540, 15232694, 17579813
- taxane 10-beta-hydroxylase: PMID 19429605
- ENOD93-1: PMID 19682292
- EF-1-d1 (Os07g0614500): PMID 12684538
- DPE2: PMID 16275672
- ERG3: PMID 12684538
- SIP2 (ARD1): PMID 17339651, 19429605
- Gal1 (Os10g0493600): PMID 12684538
- SGT1: PMID 18723578, 18257679, 18826428, 18156216, 14733924, 12684538
- Mald1-AP: PMID 12684538
- GlyH: PMID 19429605
- VP1: PMID 12684538, 9596641, 18315698
- RCD1-L: PMID 20889913
- IAA9: PMID 19266169
- vATP synthase C: PMID 12684538
- GPT2-3: PMID 17384160
- OsPRP1: PMID 12684538
- Amy2A: PMID 16623886, 15047897
- SNAC2 (NAC048): PMID 20632034, 17587305
- BT1-2: PMID 17384160
- Plasma membrane ATPase (Os04g0656100): PMID 12684538
- IRO2: PMID 17559517, 19737364, 18308732
- ATP synthetase a: PMID 12684538
- SPP2: PMID 17384160
- MADS 8 (MADS8): PMID 12684538
- SUS2: PMID 17384160
- Ubi: PMID 18308732
- MADS17: PMID 12684538
- C3H1 (Os01g0174600): PMID 12684538
- APL2 (AGPL2): PMID 19593540, 17406793, 17579813, 20829346, 19473328
- Mitrochondrial carrier: PMID 12684538
- PGI-b (Os06g0256500): PMID 17384160
- MADS 22 (MADS22): PMID 12684538
- GluC (GLUD1): PMID 19473328
- ISA1: PMID 19593540, 20829346, 16953433
- E3-Ubi Ligase: PMID 12684538
- DUF151 (BBD1): PMID 19429605
- PHOH: PMID 15232694, 19593540
- SUS3: PMID 17384160
- Ring ZF: PMID 12684538
- APS2a (AGPS2): PMID 19593540, 17406793, 17579813, 20829346, 19473328
- Vin1: PMID 17384160
- CIN4: PMID 15759120
- RB: PMID 16896230
- NAC4: PMID 19737364
- MADS 15 (MADS15): PMID 12684538
- ISA3: PMID 19593540, 20713616, 16953433
- phosphomannomutase: PMID 19429605
- CIN7: PMID 15759120, 17384160
- DAD1: PMID 12684538
- double-stranded beta-helix domain: PMID 19429605
- MADS 16 (MADS16): PMID 12684538
- Bam 3: PMID 19321714
- IDI4: PMID 17559517
- UGP2: PMID 17384160
- RPBF (DOF3): PMID 16798940, 19473328
- SAL1 (CHMP1): PMID 19473328
- Amy3D (AMY1.3): PMID 17384160
- PPR bZIP: PMID 12684538
- TyrK: PMID 19429605
- LOC_Os06g14190: PMID 12684538
- AP-1gamma-1: PMID 12684538
- APS1 (AGPS1): PMID 17406793, 17579813, 19593540
- GF14b: PMID 12684538, 9596641
- Amy1A (AMY1.1): PMID 17384160
- RACK1A: PMID 16152656, 18723578
- APT1: PMID 17559517
- Bam 1: PMID 19321714
- HOX6: PMID 12684538
- TLR31 (Os02g0774100): PMID 19429605
- PHOL: PMID 16275672, 20713616
- LOC_Os10g30450: PMID 12684538
- APL3 (AGPL1): PMID 17406793, 19593540
- psbC: PMID 12684538
- beta-1,3-Glucanase: PMID 20889913
- Isocitrate lyase (ICL): PMID 19429605
- MADS 57 (MADS57): PMID 12684538
- LOC_Os05g06330: PMID 12684538
- PUP2 (ENODL18): PMID 20632034
- Oryzain gamma Protease (Os09g0442300): PMID 12684538
- EF-1-g (Os02g0220500): PMID 12684538
- RISBZ1: PMID 16798940, 19473328
- bip110: PMID 12684538
- SUT4: PMID 17384160
- Flavin containing monooxygenase 3-like: PMID 19429605
- Ghd7: PMID 20974950, 19506305, 15976269, 18454147, 19015668
- Wsi18 (LEA14): PMID 20567981, 20490919, 18315698
- PGI-a: PMID 12684538, 17384160
- Wx1 (WAXY): PMID 12684538, 15232694, 17579813, 12947109, 20829346
- GPT-A: PMID 17384160
- MADS 14 (MADS14): PMID 12684538
- ABI5: PMID 17604002, 18315698
- AOXDH: PMID 12684538
- Serine protease: PMID 12684538
- VP2-like: PMID 12684538
- RAR1: PMID 18723578, 18257679, 18156216
- SUT1: PMID 17384160
- Flavin-containing monooxygenase (KIN14B): PMID 19429605
- CSN5: PMID 18755073
- PROLM 24: PMID 19473328, 16798940
- Importin alpha-1a (Os01g0253300): PMID 12684538
- APRL3: PMID 12684538
- RAC (RAC1): PMID 18723578, 15220467
- LOC_Os02g08530: PMID 12684538
- Anthranilate Phosphoribosyltransferase: PMID 12684538
- Amy3B/Amy3C (AMY1.6): PMID 17384160
- DU1: PMID 17406793, 17579813, 20713616
- Sci2: PMID 19266169
- Centromere protein: PMID 12684538
- PIP5K: PMID 12684538
- REB (RISBZ2): PMID 12684538
- Lea3 (LEA19): PMID 20567981, 20460361, 17426956, 20632034, 18315698
- DPK4: PMID 12684538
- LOC_Os10g40260: PMID 12684538
- Luc7-like 2: PMID 12684538
- Jasmonate-induced protein: PMID 19429605
- OsEM (EMP1): PMID 19737364, 8193305, 18315698
- SBEIIa: PMID 17579813, 20305271, 19593540, 20713616
- Ankyrin-like protein: PMID 19429605
- Vin 2: PMID 17384160
- Bam 10: PMID 19321714
- ALDP: PMID 12684538
- GluA-1 (GLUA1): PMID 20889913, 16798940, 12684538, 19473328
- RCAA1: PMID 12684538
- PPDKB (PPDK1): PMID 12684538
- PSI-D: PMID 12684538
- SSIVa: PMID 19593540, 15232694
- LOC_Os03g03860: PMID 12684538
- PBZ1: PMID 19266169
- SSA2 (Os03g0766100): PMID 12684538
- LOC_Os03g43910 (LO9-177): PMID 12684538
- MADS5: PMID 12684538
- GLN1-1: PMID 12684538
- MPK5: PMID 12684538
- HDS1 (ISPG): PMID 12684538
- SCR-like: PMID 12684538
- TRAB1: PMID 12684538, 18315698
- YSL15: PMID 17559517
- ferroportin1 (Os06g0560000): PMID 19429605
- LOC_Os03g55130: PMID 12684538
- Bam 9: PMID 19321714
- Photosystem I RC subunit: PMID 12684538
- SSI (SS1): PMID 20713616
- EXPB2: PMID 12684538
- Stress-related protein: PMID 12684538
- Bam 8: PMID 19321714
- Phospholipase C: PMID 16152656
- SUT5: PMID 17384160
- INV3 (NIN3): PMID 17384160
- Delta-COP (Os01g0833700): PMID 12684538
- SSII-2: PMID 15232694, 19593540
- Terpene cyclases: PMID 19429605
- MCM2: PMID 18755073
- Rab21: PMID 20567981, 16667159
- CML18: PMID 12684538
- GF14c: PMID 12684538, 9596641
- UGP1: PMID 17384160
- FDH (Os02g0815500): PMID 17559517
- LOC_Os05g50190: PMID 12684538
- LOC_Os04g41910: PMID 12684538
- RIR 1b: PMID 12684538
- CPL1: PMID 19807881
- FBO10 (Os11g0547000): PMID 19429605
- OsCCP: PMID 20889913
- JA cmtr: PMID 19429605
- ISA2: PMID 19593540, 16953433
- Bam 6: PMID 17384160, 19321714
- PROLM28 (Os12g0269200): PMID 12684538
- Pumilio: PMID 19429605
- IRT1: PMID 19737364, 18025467
- Oligopeptide transporter 3: PMID 12684538
- MADS-box IL: PMID 12684538
- ATP synthase: PMID 12684538
- GluB-1A (GluB1-A): PMID 20889913, 16798940, 19473328, 12684538
- MLA10: PMID 19429605
- RPK-TMK1 precursor: PMID 12684538
- MADS 2 (MADS2): PMID 12684538
- LOC_Os12g37570: PMID 12684538
- DIP1: PMID 12684538
- EBP89: PMID 16786297, 12947109
- SUT2: PMID 17384160
- CycB1;1 (CYCB1-1): PMID 19921249
- SPP1: PMID 17384160
- S-REP (DOF1): PMID 12684538
- bhlh113: PMID 12684538
- APL1 (AGPL3): PMID 19593540, 17406793, 17579813
- CTR1-like: PMID 19429605
- DREB1B: PMID 18308732
- RUBQ1: PMID 12684538, 20889913
- NADPH G-3-P dh: PMID 12684538
- Sdr4: PMID 20220098
- Ring Finger: PMID 12684538
- SSIIc (SSII-1): PMID 19593540, 15232694
- LOC_Os04g57020: PMID 12684538
- PSII-OEP33: PMID 12684538
- LOC_Os04g53350: PMID 12684538
- CRINKLY4: PMID 12684538
- RAG-1: PMID 16798940
- CR4: PMID 19473328
- SSA1 (Os05g0499100): PMID 16798940, 19473328
- TATC: PMID 12684538
- DPE1: PMID 16275672
- LOC_Os02g53890: PMID 12684538
References:
- Kang SG et al. (2007) Characterization of a lipoate-protein ligase A gene of rice (Oryza sativa L.). Gene. PMID 17376611
- Yi N et al. (2011) Analysis of the Wsi18, a stress-inducible promoter that is active in the whole grain of transgenic rice. Transgenic Res. PMID 20490919
- Chen S et al. (2008) Badh2, encoding betaine aldehyde dehydrogenase, inhibits the biosynthesis of 2-acetyl-1-pyrroline, a major component in rice fragrance. Plant Cell. PMID 18599581
- Takano-Kai N et al. (2009) Evolutionary history of GS3, a gene conferring grain length in rice. Genetics. PMID 19506305
- Weng J et al. (2008) Isolation and initial characterization of GW5, a major QTL associated with rice grain width and weight. Cell Res. PMID 19015668
- Yan HB et al. (2009) Comparison of the starch synthesis genes between maize and rice: copies, chromosome location and expression divergence. Theor Appl Genet. PMID 19593540
- Ryoo N et al. (2007) Knockout of a starch synthase gene OsSSIIIa/Flo5 causes white-core floury endosperm in rice (Oryza sativa L.). Plant Cell Rep. PMID 17297616
- Yamamoto T et al. (2004) Characterization of Rad6 from a higher plant, rice (Oryza sativa L.) and its interaction with Sgt1, a subunit of the SCF ubiquitin ligase complex. Biochem Biophys Res Commun. PMID 14733924
- Shobbar ZS et al. (2008) Abscisic acid regulates gene expression in cortical fiber cells and silica cells of rice shoots. New Phytol. PMID 18315698
- Yi N et al. (2010) Functional analysis of six drought-inducible promoters in transgenic rice plants throughout all stages of plant growth. Planta. PMID 20567981
- Kasai K et al. (2005) Identification of three shikimate kinase genes in rice: characterization of their differential expression during panicle development and of the enzymatic activities of the encoded proteins. Planta. PMID 15891897
- Mamatha Hanumappa, Justin Preece, Justin Elser, Denise Nemeth, Gina Bono, Kenny Wu, Pankaj Jaiswal (2013) WikiPathways for plants: a community pathway curation portal and a case study in rice and arabidopsis seed development networks Rice 2013, 6:14 doi:10.1186/1939-8433-6-14 (http://www.thericejournal.com/content/6/1/14/). PMID 24280312
- Schultz TF et al. (1998) 14-3-3 proteins are part of an abscisic acid-VIVIPAROUS1 (VP1) response complex in the Em promoter and interact with VP1 and EmBP1. Plant Cell. PMID 9596641
- Cho JI et al. (2005) Molecular cloning and expression analysis of the cell-wall invertase gene family in rice (Oryza sativa L.). Plant Cell Rep. PMID 15759120
- Kawakatsu T et al. (2010) Differences in transcriptional regulatory mechanisms functioning for free lysine content and seed storage protein accumulation in rice grain. Plant Cell Physiol. PMID 21037241
- Ogo Y et al. (2007) The rice bHLH protein OsIRO2 is an essential regulator of the genes involved in Fe uptake under Fe-deficient conditions. Plant J. PMID 17559517
- Ji H et al. (2010) Inactivation of the CTD phosphatase-like gene OsCPL1 enhances the development of the abscission layer and seed shattering in rice. Plant J. PMID 19807881
- Kawasaki T et al. (1999) RNA maturation of the rice SPK gene may involve trans-splicing. Plant J. PMID 10417713
- Niu X et al. (2008) RNAi-directed downregulation of OsBADH2 results in aroma (2-acetyl-1-pyrroline) production in rice (Oryza sativa L.). BMC Plant Biol. PMID 18840300
- Mao C et al. (2006) OsEIL1, a rice homolog of the Arabidopsis EIN3 regulates the ethylene response as a positive component. Plant Mol Biol. PMID 16786297
- Song Y et al. (2009) Characterization of OsIAA1 gene, a member of rice Aux/IAA family involved in auxin and brassinosteroid hormone responses and plant morphogenesis. Plant Mol Biol. PMID 19266169
- Takasaki H et al. (2010) The abiotic stress-responsive NAC-type transcription factor OsNAC5 regulates stress-inducible genes and stress tolerance in rice. Mol Genet Genomics. PMID 20632034
- Ohdan T et al. (2005) Expression profiling of genes involved in starch synthesis in sink and source organs of rice. J Exp Bot. PMID 16275672
- Yamamoto T et al. (2003) Interaction between proliferating cell nuclear antigen and JUN-activation-domain-binding protein 1 in the meristem of rice, Oryza sativa L. Planta. PMID 12783325
- Mao H et al. (2010) Linking differential domain functions of the GS3 protein to natural variation of grain size in rice. Proc Natl Acad Sci U S A. PMID 20974950
- Wang Y et al. (2008) OsRAR1 and OsSGT1 physically interact and function in rice basal disease resistance. Mol Plant Microbe Interact. PMID 18257679
- Jain M et al. (2009) Transcript profiling reveals diverse roles of auxin-responsive genes during reproductive development and abiotic stress in rice. FEBS J. PMID 19490115
- Umemura K et al. (2009) Contribution of salicylic acid glucosyltransferase, OsSGT1, to chemically induced disease resistance in rice plants. Plant J. PMID 18826428
- Yamakawa H et al. (2007) Comprehensive expression profiling of rice grain filling-related genes under high temperature using DNA microarray. Plant Physiol. PMID 17384160
- Kobayashi T et al. (2009) The rice transcription factor IDEF1 is essential for the early response to iron deficiency, and induces vegetative expression of late embryogenesis abundant genes. Plant J. PMID 19737364
- Asano T et al. (2002) Rice SPK, a calmodulin-like domain protein kinase, is required for storage product accumulation during seed development: phosphorylation of sucrose synthase is a possible factor. Plant Cell. PMID 11910009
- Hahn M et al. (1989) Effects of cold-treatment on protein synthesis and mRNA levels in rice leaves. Plant Physiol. PMID 16667159
- Zeng D et al. (2007) Du1, encoding a novel Prp1 protein, regulates starch biosynthesis through affecting the splicing of Wxb pre-mRNAs in rice (Oryza sativa L.). Plant Mol Biol. PMID 17579813
- Yamamoto MP et al. (2006) Synergism between RPBF Dof and RISBZ1 bZIP activators in the regulation of rice seed expression genes. Plant Physiol. PMID 16798940
- Kawano Y et al. (2010) Activation of a Rac GTPase by the NLR family disease resistance protein Pit plays a critical role in rice innate immunity. Cell Host Microbe. PMID 20478538
- Thao NP et al. (2007) RAR1 and HSP90 form a complex with Rac/Rop GTPase and function in innate-immune responses in rice. Plant Cell. PMID 18156216
- Wang E et al. (2008) Control of rice grain-filling and yield by a gene with a potential signature of domestication. Nat Genet. PMID 18820698
- Zou M et al. (2007) Characterization of alternative splicing products of bZIP transcription factors OsABI5. Biochem Biophys Res Commun. PMID 17604002
- Nakashima A et al. (2008) RACK1 functions in rice innate immunity by interacting with the Rac1 immune complex. Plant Cell. PMID 18723578
- Bi YM et al. (2009) Increased nitrogen-use efficiency in transgenic rice plants over-expressing a nitrogen-responsive early nodulin gene identified from rice expression profiling. Plant Cell Environ. PMID 19682292
- Nakamura Y et al. (2010) Characterization of the reactions of starch branching enzymes from rice endosperm. Plant Cell Physiol. PMID 20305271
- Wang E et al. (2010) Duplication and independent selection of cell-wall invertase genes GIF1 and OsCIN1 during rice evolution and domestication. BMC Evol Biol. PMID 20416079
- Fabian T et al. (2000) The cell cycle genes cycA1;1 and cdc2Os-3 are coordinately regulated by gibberellin in planta. Planta. PMID 10987556
- Yu G et al. (2011) Molecular evolution of the endosperm starch synthesis pathway genes in rice (Oryza sativa L.) and its wild ancestor, O. rufipogon L. Mol Biol Evol. PMID 20829346
- Guo J et al. (2010) The expression of Orysa;CycB1;1 is essential for endosperm formation and causes embryo enlargement in rice. Planta. PMID 19921249
- Hirose T et al. (2004) A comprehensive expression analysis of the starch synthase gene family in rice (Oryza sativa L.). Planta. PMID 15232694
- Komatsu S et al. (2005) Proteomic analysis of rice embryo: an approach for investigating Galpha protein-regulated proteins. Proteomics. PMID 16152656
- Yamamoto T et al. (2005) Interaction between proliferating cell nuclear antigen (PCNA) and a DnaJ induced by DNA damage. J Plant Res. PMID 15806324
- Hattori T et al. (1994) Sequence and functional analyses of the rice gene homologous to the maize Vp1. Plant Mol Biol. PMID 8193305
- Nantel A et al. (1996) Characterization of three rice basic/leucine zipper factors, including two inhibitors of EmBP-1 DNA binding activity. J Biol Chem. PMID 8940135
- Rzewuski G et al. (2007) OsMTN encodes a 5'-methylthioadenosine nucleosidase that is up-regulated during submergence-induced ethylene synthesis in rice (Oryza sativa L.). J Exp Bot. PMID 17339651
- Cho JH et al. (2008) Identification and characterization of a rice MCM2 homologue required for DNA replication. BMB Rep. PMID 18755073
- Fu FF et al. (2010) Coexpression analysis identifies Rice Starch Regulator1, a rice AP2/EREBP family transcription factor, as a novel rice starch biosynthesis regulator. Plant Physiol. PMID 20713616
- Sun SJ et al. (2010) Functional analysis of a novel Cys2/His2-type zinc finger protein involved in salt tolerance in rice. J Exp Bot. PMID 20460361
- Radchuk VV et al. (2009) Spatiotemporal profiling of starch biosynthesis and degradation in the developing barley grain. Plant Physiol. PMID 19321714
- Xiao B et al. (2007) Over-expression of a LEA gene in rice improves drought resistance under the field conditions. Theor Appl Genet. PMID 17426956
- Jeong JS et al. (2010) Root-specific expression of OsNAC10 improves drought tolerance and grain yield in rice under field drought conditions. Plant Physiol. PMID 20335401
- Xie Z et al. (2006) Interactions of two abscisic-acid induced WRKY genes in repressing gibberellin signaling in aleurone cells. Plant J. PMID 16623886
- Nakashima K et al. (2007) Functional analysis of a NAC-type transcription factor OsNAC6 involved in abiotic and biotic stress-responsive gene expression in rice. Plant J. PMID 17587305
- Shimada H et al. (2004) A rice antisense SPK transformant that lacks the accumulation of seed storage substances shows no correlation between sucrose concentration in phloem sap and demand for carbon sources in the sink organs. Plant Cell Physiol. PMID 15356337
- Sugimoto K et al. (2010) Molecular cloning of Sdr4, a regulator involved in seed dormancy and domestication of rice. Proc Natl Acad Sci U S A. PMID 20220098
- Wong HL et al. (2004) Down-regulation of metallothionein, a reactive oxygen scavenger, by the small GTPase OsRac1 in rice. Plant Physiol. PMID 15220467
- Cooper B et al. (2003) A network of rice genes associated with stress response and seed development. Proc Natl Acad Sci U S A. PMID 12684538
- Shin JH et al. (2009) Rice aldehyde dehydrogenase7 is needed for seed maturation and viability. Plant Physiol. PMID 19052152
- Chae HS et al. (2000) Hormonal cross-talk between auxin and ethylene differentially regulates the expression of two members of the 1-aminocyclopropane-1-carboxylate oxidase gene family in rice (Oryza sativa L.). Plant Cell Physiol. PMID 10805599
- Utsumi Y et al. (2006) Structural and enzymatic characterization of the isoamylase1 homo-oligomer and the isoamylase1-isoamylase2 hetero-oligomer from rice endosperm. Planta. PMID 16953433
- Lee SK et al. (2007) Identification of the ADP-glucose pyrophosphorylase isoforms essential for starch synthesis in the leaf and seed endosperm of rice (Oryza sativa L.). Plant Mol Biol. PMID 17406793
- She KC et al. (2010) A novel factor FLOURY ENDOSPERM2 is involved in regulation of rice grain size and starch quality. Plant Cell. PMID 20889913
- Arora R et al. (2007) MADS-box gene family in rice: genome-wide identification, organization and expression profiling during reproductive development and stress. BMC Genomics. PMID 17640358
- Kobayashi T et al. (2007) The transcription factor IDEF1 regulates the response to and tolerance of iron deficiency in plants. Proc Natl Acad Sci U S A. PMID 18025467
- Wang YQ et al. (2008) Cell-wall invertases from rice are differentially expressed in Caryopsis during the grain filling stage. J Integr Plant Biol. PMID 18713381
- Cao Y et al. (2006) Molecular characterization of four rice genes encoding ethylene-responsive transcriptional factors and their expressions in response to biotic and abiotic stress. J Plant Physiol. PMID 16436304
- Mizutani M et al. (2010) The syncytium-specific expression of the Orysa;KRP3 CDK inhibitor: implication of its involvement in the cell cycle control in the rice (Oryza sativa L.) syncytial endosperm. J Exp Bot. PMID 19933315
- Ashikari M et al. (2005) Cytokinin oxidase regulates rice grain production. Science. PMID 15976269
- Zhang ZL et al. (2004) A rice WRKY gene encodes a transcriptional repressor of the gibberellin signaling pathway in aleurone cells. Plant Physiol. PMID 15047897
- Ogo Y et al. (2008) A novel NAC transcription factor, IDEF2, that recognizes the iron deficiency-responsive element 2 regulates the genes involved in iron homeostasis in plants. J Biol Chem. PMID 18308732
- Kawakatsu T et al. (2009) Compensation and interaction between RISBZ1 and RPBF during grain filling in rice. Plant J. PMID 19473328
- Oh SJ et al. (2009) Overexpression of the transcription factor AP37 in rice improves grain yield under drought conditions. Plant Physiol. PMID 19429605
- Xue W et al. (2008) Natural variation in Ghd7 is an important regulator of heading date and yield potential in rice. Nat Genet. PMID 18454147
- Li X et al. (2006) Genome-wide analysis of basic/helix-loop-helix transcription factor family in rice and Arabidopsis. Plant Physiol. PMID 16896230
- Zhu Y et al. (2003) An interaction between a MYC protein and an EREBP protein is involved in transcriptional regulation of the rice Wx gene. J Biol Chem. PMID 12947109